MK 287
Homo sapiens, Comparative Toxicogenomics Database, MeSH C071469

Interactions in context:
- MK 287 binds to and results in decreased activity of PTAFR protein (PMID 11529688, 9599246)
- MK 287 inhibits the reaction [Platelet Activating Factor binds to PTAFR protein] (PMID 11529688)
